IGHV3-7: pathway-derived functional interactions
Reactome functional interaction network. Organism: Homo sapiens.

IGHV3-7 acts on [catalysis, same complex, shared input] VAV2, VAV3.
IGHV3-7 acts on [catalysis] C2, C4A, C4B, GAB2, GRAP2, ITK, LAT, LAT2, LCP2, PRKCQ, RAC1, SHC1, TEC.
IGHV3-7 acts on and is acted on by [activation, catalysis, same complex, shared input] C1QA, C1QB, C1QC.
IGHV3-7 acts on and is acted on by [catalysis, same complex, shared input] BLNK, BTK, CD247, CD3G, CD79A, CD79B, FCGR1A, FCGR2A, FCGR3A, GRB2, IGHD, IGHG1, IGHG2, IGHG3, IGHG4, IGHM, IGHV1-2, IGKC, IGKV1-12, IGKV1-16, IGKV1-17, IGKV1-33, IGKV1-39, IGKV1-5, IGKV1D-12, IGKV1D-16, IGKV2-29, IGKV2-30, IGKV2D-28, IGKV2D-30, IGKV2D-40, IGKV3-11, IGKV3-15, IGKV3-20, IGKV3D-20, IGKV4-1, IGKV5-2, IGLC1, IGLC2, IGLC3, IGLC6, IGLC7, IGLV, IGLV1-40, IGLV1-44, IGLV1-47, IGLV1-51, IGLV2-11, IGLV2-14, IGLV2-23, IGLV2-8, IGLV3-1, IGLV3-19, IGLV3-21, IGLV3-25, IGLV3-27, IGLV6-57, IGLV7-43, NCK1, PLCG1, PLCG2, SH3KBP1, SOS1, V1-11, V1-13, V1-16, V1-20, V1-3, V1-5, V1-7, V1-9, V2-11, V2-15, V2-17, V2-19, V2-8, V3-2, V3-3, V3-4, V4-1, V4-2, V4-6, V5-1, V5-4, V5-6, VAV1.
IGHV3-7 acts on and is acted on by [catalysis, shared input] IGHV, IGHV1-46, IGHV1-69, IGHV2-5, IGHV2-70, IGHV3-11, IGHV3-13, IGHV3-23, IGHV3-30, IGHV3-33, IGHV3-48, IGHV3-53, IGHV3-9, IGHV4-34, IGHV4-39, IGHV4-59, IGHV7-81.
IGHV3-7 inhibits (-) and is acted on by [catalysis, inhibition, same complex] LYN.
IGHV3-7 inhibits (-) and is acted on by [catalysis, inhibition] BLK, FYN.
IGHV3-7 is acted on by [activation] CRP.
IGHV3-7 is acted on by [catalysis, inhibition, same complex, shared input] SYK.
IGHV3-7 is acted on by [catalysis] FGR, HCK, SRC, YES1.
IGHV3-7 is functionally linked, without direction, to [same complex, same reaction, shared input] CD22, PTPN6.
IGHV3-7 is functionally linked, without direction, to [same complex, shared input] CRK, DOCK1, ELMO1, ELMO2, FCAMR, FCER1A, FCER1G, FCGR2B, IGLL1, MS4A2, PIK3CA, PIK3CB, PIK3R1, PIK3R2, SERPING1, VPREB1, VPREB3.
IGHV3-7 is functionally linked, without direction, to [same complex] AMBP, C1R, C1S, IGHA1, IGHA2, IGHE, JCHAIN.
IGHV3-7 is functionally linked, without direction, to [shared input] ACTR2, ACTR3, ARPC1A, ARPC1B, ARPC2, ARPC3, ARPC4, ARPC5, MYH2, MYO1C.